Organism: Homo sapiens

Subunits
Serine/arginine-rich splicing factor 6 (SRSF6, UniProt Q13247). Plays a role in constitutive splicing and modulates the selection of alternative splice sites. Plays a role in the alternative splicing of MAPT/Tau exon 10. Binds to alternative exons of TNC pre-mRNA and promotes the expression of alternatively spliced TNC. Plays a role in wound healing and in the regulation of keratinocyte differentiation and proliferation via its role in alternative splicing.
Serine/arginine-rich splicing factor 9 (SRSF9, UniProt Q13242). Plays a role in constitutive splicing and can modulate the selection of alternative splice sites. Represses the splicing of MAPT/Tau exon 10.
Transformer-2 protein homolog beta (TRA2B, UniProt P62995). Sequence-specific RNA-binding protein which participates in the control of pre-mRNA splicing. Can either activate or suppress exon inclusion. Acts additively with RBMX to promote exon 7 inclusion of the survival motor neuron SMN2. Activates the splicing of MAPT/Tau exon 10. Alters pre-mRNA splicing patterns by antagonizing the effects of splicing regulators, like RBMX. Binds to the AG-rich SE2 domain in the SMN exon 7 RNA. Binds to pre-mRNA.

Enzyme or complex: TRA2B1-SRp30c-SRp55 complex